SEED subsystem: NAD consumption

Functional roles, each with the reactions it catalyses.

DNA ligase (EC 6.5.1.2)
  (nothing) <=> DNA replication (rxn13783)

Class: Cofactors, Vitamins, Prosthetic Groups, Pigments > NAD and NADP